Pathway figure: Biosynthetic pathway for co-translational selenocysteine incorporation
Paper: The efficiency of Escherichia coli selenocysteine insertion is influenced by the immediate downstream nucleotide. Karen E. Sandman, et al. Nucleic Acids Res. 2000 Feb 1;28(3):755-761. PMC102542, F1
Possible Homo sapiens genes, matched automatically to the figure's text: PMPCA, EEFSEC, MFAP1

Caption: Biosynthetic pathway for co-translational selenocysteine incorporation. SelC, the opal codon-specific Sec tRNA, is first charged with serine. ATP-dependent SelD catalysis transforms environmental selenite to an activated Se-phosphate species. This species is utilized by SelA to displace the serine hydroxyl with a selenol moiety, forming a Sec-charged tRNA that recognizes the UGA opal codon. In the presence of GTP, the SelB elongation factor effects Sec translation by binding both the Sec-tRNA and the mRNA SECIS.
